Tspan7: innate immunity interactions
Curated in InnateDB. Organism: Mus musculus.

- Tspan7 interacts with Stat3 (physical association; Tspan7 dna). chromatin immunoprecipitation assays, fibroblast, embryonic fibroblast cell line, PMID 19282476